nanos3 (ZFIN:ZDB-GENE-011221-1)
Organism: Danio rerio
Type: Gene Ontology causal activity model

Annotated activities:
- nanos3 acts causally upstream of or within female germ-line stem cell population maintenance [PMID 23228893]
- nanos3 acts causally upstream of or within oocyte growth [PMID 17418113]
- nanos3 acts causally upstream of or within female gamete generation [PMID 17418113]
Other statements:
- nanos3 (located in P granule) [PMID 11691838]
- nanos3 (located in cytoplasm) [PMID 11691838]